# TIAM1 (TIAM Rac1 associated GEF 1)

Organism: Homo sapiens
Source: PhosphoSitePlus regulatory sites

Modified sites with a known effect (8):
- S60 phosphorylation: EVSTRSSsTPSIPQS | function: protein stabilization; molecular association, regulation | protein binding: 14-3-3 beta (induced) | PMID 25746002
- S172 phosphorylation: FKKKRSKsADIWRED | function: protein stabilization; molecular association, regulation | protein binding: 14-3-3 beta (induced) | PMID 25746002
- S231 phosphorylation: STCQRANsLGDLYAQ | function: protein stabilization; molecular association, regulation | protein binding: 14-3-3 beta (induced) | PMID 25746002
- S329 phosphorylation: DVNAGEGsEFADSGI | function: protein degradation; molecular association, regulation | protein binding: BTRC (induced) | PMID 25124033
- S334 phosphorylation: EGSEFADsGIEGATT | function: protein degradation; molecular association, regulation | protein binding: BTRC (induced) | PMID 25124033
- T340 phosphorylation: DSGIEGAtTDTDLLS | function: molecular association, regulation | protein binding: BTRC (induced) | PMID 25124033
- S695 phosphorylation: KRRSRFSsLWGLDTT | function: protein stabilization; molecular association, regulation | protein binding: 14-3-3 beta (induced) | PMID 25746002
- S1466 phosphorylation: SDAVSASsPEKESQQ | function: phosphorylation | process: cell cycle regulation | note: induces phosphorylation and centrosomal activation of PAK1/2 in mitosis;  regulates centrosome separation | PMID 26078008

Protein type: GEF; GEF, Rac/Rho; Motility/polarity/chemotaxis; Oncoprotein
UniProt: Q13009
